epoxyfarnesyl-5,7-dihydroxy-4,6-dimethylphthalide (cpd33431) in ModelSEED biochemistry

formula C25H33O5, charge -1, mass 414.541; SMILES CC1=C([O-])C2=C(COC2=O)[C@@](C)(C/C=C(\C)CC/C=C(\C)CC[C@@H]2OC2(C)C)C1=O; InChIKey LMEWWPPVVWLMGE-AWVRYUGRSA-M

MetaCyc CPD-17325

Formed in:
- O2 + Donor-H2 + farnesyl-5,7-dihydroxy-4,6-dimethylphthalide <=> H2O + Acceptor + epoxyfarnesyl-5,7-dihydroxy-4,6-dimethylphthalide (rxn46494)
Consumed in:
- H+ + epoxyfarnesyl-5,7-dihydroxy-4,6-dimethylphthalide => preandiloid A (rxn44081)